Sialic acid-binding Ig-like lectin 12 (gene SIGLEC12, UniProt Q95LH0, HMDBP14323); also called Siglec-12, Sialic acid-binding Ig-like lectin-like 1, Siglec-L1

Organism: Pan troglodytes
Specific function: Putative adhesion molecule that mediates sialic-acid dependent binding to cells. The sialic acid recognition site may be masked by cis interactions with sialic acids on the same cell surface.
Domains: V-set (PF07686)

Gene Ontology
Biological process: cell adhesion
Cellular component: plasma membrane; integral to membrane
Molecular function: sialic acid binding; carbohydrate binding

References
PMID 11546777